Text mining of the figure suggests these Homo sapiens genes: CD86, CD80, CD28, NOD2, IRF3, TRAF3, MAVS
Text mining of the figure suggests these Mus musculus genes: Cd86, Cd80, Cd28, Nod2, Irf3, Traf3, Mavs

Caption: Summary of the function of NOD2 in response to MDP in macrophages. In the absence of a ligand, NOD2 is in an inactive autoinhibited form by folding the LRR domain onto NBD and CARD domains stabilized by chaperone proteins such as HSP70. Upon ligand binding and receptor activation, the C-terminal LRR domain of NOD2 undergoes a conformational change and exposes the CARD domain to interaction and oligomerization with the CARD domain in the adaptor molecule RIP2 through a homophilic CARD–CARD interaction. Upon oligomerization, PIR2 activates and promotes the ubiquitination of lysine 209 located at the kinase domain. (1) This ubiquitination promotes the recruitment of TAK1 and NEMO (the NF-kB essential modulators). The activation of TAK1 and NEMO promotes the phosphorylation of IKKβ, which is a key kinase in the NF-κB signaling pathway. Phosphorylated IKKβ degrades IκB and subsequently activates NF-κB family transcription factors. (2) In addition, this path also activates the MAPKs and AP1 pathways. The NF-κB and MAPK pathways are responsible for triggering the expression of inflammatory cytokines. (3) Activated NOD2 also may trigger an autophagic pathway by recruiting ATG16L1. (4) The interaction of NOD2/TRAF3 with mitochondrial antiviral signaling protein (MAVS) upon sensing viral ssRNA induces the activation of IRF3, triggering the expression of IFN-β gene.
Paper: Inborn Errors in the LRR Domain of Nod2 and Their Potential Consequences on the Function of the Receptor. Shamila D. Alipoor, et al. Cells. 2021 Aug;10(8):2031. PMC8392326, F2
Pathway figure: Inborn Errors in the LRR Domain of Nod2 and Their Potential Consequences on the Function of the Receptor
